SMRT-SKIP-CBF1 complex

Organism: Homo sapiens

Subunits:
Nuclear receptor corepressor 2 (NCOR2, UniProt Q9Y618). Mediates the transcriptional repression activity of some nuclear receptors by promoting chromatin condensation, thus preventing access of the basal transcription. Isoform 1 and isoform 5 have different affinities for different nuclear receptors
Recombining binding protein suppressor of hairless (RBPJ, UniProt Q06330). Transcriptional regulator that plays a central role in Notch signaling, a signaling pathway involved in cell-cell communication that regulates a broad spectrum of cell-fate determinations. Acts as a transcriptional repressor when it is not associated with Notch proteins. When associated with some NICD product of Notch proteins (Notch intracellular domain), it acts as a transcriptional activator that activates transcription of Notch target genes. Probably represses or activates transcription via the recruitment of chromatin remodeling complexes containing histone deacetylase or histone acetylase proteins, respectively. Specifically binds to the immunoglobulin kappa-type J segment recombination signal sequence. Binds specifically to methylated DNA.
SNW domain-containing protein 1 (SNW1, UniProt Q13573). Involved in transcriptional regulation. Modulates TGF-beta-mediated transcription via association with SMAD proteins, MYOD1-mediated transcription via association with PABPN1, RB1-mediated transcriptional repression, and retinoid-X receptor (RXR)- and vitamin D receptor (VDR)-dependent gene transcription in a cell line-specific manner probably involving coactivators NCOA1 and GRIP1. Is involved in NOTCH1-mediated transcriptional activation. Binds to multimerized forms of Notch intracellular domain (NICD) and is proposed to recruit transcriptional coactivators such as MAML1 to form an intermediate preactivation complex which associates with DNA-bound CBF-1/RBPJ to form a transcriptional activation complex by releasing SNW1 and redundant NOTCH1 NICD. Proposed to be involved in transcriptional activation by EBV EBNA2 of CBF-1/RBPJ-repressed promoters. Is recruited by HIV-1 Tat to Tat:P-TEFb:TAR RNA complexes and is involved in Tat transcription by recruitment of MYC, MEN1 and TRRAP to the HIV promoter. Functions as a splicing factor in pre-mRNA splicing. Is required in the specific splicing of CDKN1A pre-mRNA; the function probbaly involves the recruitment of U2AF2 to the mRNA. Is proposed to recruit PPIL1 to the spliceosome. May be involved in cyclin-D1/CCND1 mRNA stability through the SNARP complex which associates with both the 3'end of the CCND1 gene and its mRNA.